Relations between molecules in a Homo sapiens pathway from NCI Pathway Interaction Database.
Pathway Commons derived these pairs by rule from the database's reactions. Any PMIDs belong to those reactions, and may not test the pair.

- all-trans-retinoic acid affects MYB [PMID 11290610, 12875902, 15498508, 16604517, 17218384].
- GTP affects PIM1 [PMID 9809063].
- Each of CDKN1A, CDKN1B changes the state of CCND1, CDK6 [PMID 15687240].
- CDKN2A changes the state of CCND1, CDK6 [PMID 1423597, 8114739, 9106657, 9448290, 9508775, 10385618 and 6 more].
- Each of HRAS, KRAS, NRAS changes the state of PIM1 [PMID 9809063].
- PIAS3 changes the state of MYB [PMID 17077080].
- UBE2I changes the state of MYB [PMID 11779867].
- WNT1 changes the state of MAP3K7, TAB1, TAB2 [PMID 15082531].
- HIPK2 controls phosphorylation of NLK [PMID 15082531].
- MAP3K7 controls phosphorylation of HIPK2 [PMID 15082531, 15592455, 16464493, 16946300, 17016520, 17360941 and 54 more].
- NLK controls phosphorylation of MYB [PMID 15082531].
- Each of TAB1, TAB2 controls phosphorylation of HIPK2 [PMID 15082531].
- CEBPA controls expression of ELANE [PMID 8756629]; LECT2 [PMID 7684005, 8491193, 9809063, 10619021, 11779867, 11792321 and 1 more]; LYZ [PMID 17959653]; PRTN3 [PMID 11290610]; TOM1 [PMID 9135152, 11792321].
- Each of CEBPB, CEBPD controls expression of ELANE [PMID 8756629]; LECT2 [PMID 7684005, 8491193, 9809063, 10619021, 11779867, 11792321 and 1 more]; PRTN3 [PMID 11290610]; TOM1 [PMID 9135152, 11792321].
- CREBBP controls expression of GATA1 [PMID 10644988]; LECT2 [PMID 8654374]; MYF6 [PMID 16055116].
- EP300 controls expression of GATA1 [PMID 10644988]; MYF6 [PMID 16055116].
- ETS1 controls expression of ANPEP [PMID 7721782, 9566892]; CSF1R [PMID 7964503].
- ETS2 controls expression of CSF1R [PMID 7964503]; KIT [PMID 9490676].
- GATA1 controls expression of CA1 [PMID 16407849]; MYB [PMID 1944282, 12673198].
- HES1 controls expression of CD4 [PMID 9819403, 11287612].
- Each of LEF1, PAX5 controls expression of RAG2 [PMID 11781241, 12244173].
- MAF controls expression of ANPEP [PMID 7721782, 9566892].
- MYB controls expression of ADA [PMID 7565722, 17587615]; ADORA2B [PMID 9244356, 17822556]; ANPEP [PMID 7721782, 9566892]; ATP2B1 [PMID 10722757]; BCL2 [PMID 8946914, 9096387, 10523863, 15608679]; BIRC3, CASP6, CBX4, CLTA, COPA, HSPA8, IQGAP1, MAD1L1, PPP3CA, SLC1A5, SLC25A3, TFEC [PMID 15608679]; CA1 [PMID 16407849]; CCNA1 [PMID 10590070]; CCNB1 [PMID 17242210]; CD34 [PMID 7509358]; CD4 [PMID 9819403, 11287612]; CEBPB [PMID 10542314]; COL1A2 [PMID 12424255, 17152050]; CSF1R [PMID 7964503]; ELANE [PMID 8756629]; GATA1 [PMID 10644988]; GATA3 [PMID 17641686]; GSTM1 [PMID 14576818]; H2AZ1 [PMID 17931383]; HSPA5 [PMID 15778089]; KITLG [PMID 11259170]; KIT [PMID 9490676]; LECT2 [PMID 7684005, 8491193, 8654374, 9809063, 10619021, 11779867 and 2 more]; LYZ [PMID 17959653]; MAT2A [PMID 11115410, 11427482, 17587615]; MCM4 [PMID 17822556]; MPO [PMID 11259163]; MYC [PMID 1594249, 1679531, 2233716, 14761981, 17587615]; MYF6 [PMID 16055116]; NRAS [PMID 9244354].
- MYB controls expression of PRTN3 [PMID 11290610]; PTCRA [PMID 11581319]; PTGS2 [PMID 10766162, 15867358]; RAG2 [PMID 11094072, 11781241, 12244173]; TOM1 [PMID 9135152, 11792321]; TRDC [PMID 8264615]; YEATS4 [PMID 15356292].
- Each of MYOD1, ZFHX3 controls expression of MYF6 [PMID 16055116].
- Each of NCOR1, SIN3A, SKI, TRIM28 controls expression of MYC [PMID 1594249, 1679531, 2233716, 14761981, 17587615].
- Each of PIM1, SND1 controls expression of LECT2 [PMID 7684005, 8491193, 9809063, 10619021, 11792321].
- SMARCA2 controls expression of LECT2 [PMID 7684005, 8491193, 9809063, 10619021, 11779867, 11792321 and 1 more].
- SP1 controls expression of MAT2A [PMID 11115410, 11427482, 17587615].
- SPI1 controls expression of CSF1R [PMID 7964503]; ELANE [PMID 8756629]; LYZ [PMID 17959653]; PRTN3 [PMID 11290610].
- ZFPM1 controls expression of MYB [PMID 1944282, 12673198].
- Found in complexes with one another: MYB, NCOR1, SIN3A, SKI, TRIM28 [PMID 10049357, 10485843, 10575014, 11013263].
- Found in complexes with one another: CREBBP, MYB, MYOD1 [PMID 9659901].
- Found in complexes with one another: CCND1, CDK6, MYB [PMID 8930396, 9447971, 14681455].
- Found in complexes with one another: EP300, MYB, MYOD1.
- Found in complexes with one another: LEF1, MYB, PAX5.
- Found in complexes with one another: MYB, PIM1, SND1.
- Found in complexes with one another: GATA1, MYB.
- Found in complexes with one another: HES1, MYB.
- Found in complexes with one another: MAF, MYB.
- Found in complexes with one another: MYB, PPID.
- Found in complexes with one another: CEBPA, SMARCA2.
- Found in complexes with one another: CEBPB, SMARCA2.
- Found in complexes with one another: CEBPD, SMARCA2.
- Found in complexes with one another: MAP3K7, TAB1 [PMID 11460167, 12242293, 12620219, 14687659, 14743216, 15733830 and 2 more].
- Found in complexes with one another: MAP3K7, TAB2 [PMID 11460167, 12242293, 12620219, 14743216, 17098202, 20005846].

Genes (87): ADA, ADORA2B, ANPEP, ATP2B1, BCL2, BIRC3, CA1, CASP6, CBX4, CCNA1, CCNB1, CCND1, CD34, CD4, CDK6, CDKN1A, CDKN1B, CDKN2A, CEBPA, CEBPB, CEBPD, CLTA, COL1A2, COPA, CREBBP, CSF1R, ELANE, EP300, ETS1, ETS2, GATA1, GATA3, GSTM1, H2AZ1, HES1, HIPK2, HRAS, HSPA5, HSPA8, IQGAP1, KIT, KITLG, KRAS, LECT2, LEF1, LYZ, MAD1L1, MAF, MAP3K7, MAT2A, MCM4, MPO, MYB, MYC, MYF6, MYOD1, NCOR1, NLK, NRAS, PAX5, PIAS3, PIM1, PPID, PPP3CA, PRTN3, PTCRA, PTGS2, RAG2, SIN3A, SKI, SLC1A5, SLC25A3, SMARCA2, SND1, SP1, SPI1, TAB1, TAB2, TFEC, TOM1, TRDC, TRIM28, UBE2I, WNT1, YEATS4, ZFHX3, ZFPM1
Small molecules (2): GTP; all-trans-retinoic acid

Pathway: C-MYB transcription factor network